anti-mullerian hormone receptor type-2
KEGG ortholog K04672
Symbol: AMHR2
EC: 2.7.11.30

Pathways
  Cytokine-cytokine receptor interaction (map04060)
  Hormone signaling (map04081)
  TGF-beta signaling pathway (map04350)

Diseases
  Persistent Mullerian duct syndrome (H00609)

Functional classification
  KEGG Orthology (KO) > Brite Hierarchies > Protein families: metabolism > Protein kinases
  Enzymes > 2. Transferases > 2.7  Transferring phosphorus-containing groups > 2.7.11  Protein-serine/threonine kinases > 2.7.11.30  receptor protein serine/threonine kinase
  Protein kinases > Receptor serine/threonine kinases (RSTK): TKL group > TGFBR2 family [OT]

Genes in model organisms
  Homo sapiens (human): AMHR2
  Mus musculus (house mouse): Amhr2
  Rattus norvegicus (rat): Amhr2

Cross-references
  GO: 0005026

References
  Imbeaud S et al. Insensitivity to anti-mullerian hormone due to a mutation in the human anti-mullerian hormone receptor. Nat Genet 11:382-8 (1995) PMID:7493017
